MNXR132399: thermolysin

Reaction: Benzyloxycarbonyl-Gly-Ser-NH2 (MNXM167214) + H2O (WATER) = N-benzyloxycarbonylglycine (MNXM4725) + serinamide (MNXM59537)
Not balanced or not checked.
Compounds:
- Benzyloxycarbonyl-Gly-Ser-NH2 (MNXM167214; sabiorkM:29533)
- H2O (WATER; mnx:WATER), H2O, charge 0, SMILES [H]O[H]
- N-benzyloxycarbonylglycine (MNXM4725; chebi:368997), C10H10NO4, charge -1, SMILES O=C([O-])CNC(=O)OCC1=CC=CC=C1
- serinamide (MNXM59537; metacycM:CPD0-1377), C3H9N2O2, charge 1, SMILES NC(=O)C([NH3+])CO
EC numbers: 3.4.24.27 (thermolysin)

The same reaction in each source database:
- SABIO-RK 13857: H2O + Benzyloxycarbonyl-Gly-Ser-NH2 = Benzyloxycarbonyl-Gly + Serinamide
